Relations of Homo sapiens KLC2 in PhosphoSitePlus, through Pathway Commons

KLC2 has its phosphorylation controlled by GSK3B [PMID 20534517, 22424773, 22617229, 23186163, 23749302, 23911959 and 6 more]; PRKAA1 [PMID 15302935, 18212344, 18669648, 19276368, 19413330, 19648646 and 39 more].